MNXR202273: reaction in the MetaNetX namespace

Reaction: 2 PMF [side 1] + N(alpha)-formyl-L-methionyl-L-leucyl-L-phenylalanine [side 1] = 2 PMF [side 2] + N(alpha)-formyl-L-methionyl-L-leucyl-L-phenylalanine [side 2]
Mass and charge balanced. Transport between compartments.

The same reaction in each source database:
- Rhea 75399: N(alpha)-formyl-L-methionyl-L-leucyl-L-phenylalanine(out) + 2 H(+)(out) = N(alpha)-formyl-L-methionyl-L-leucyl-L-phenylalanine(in) + 2 H(+)(in)
